Malate-aspartate shuttle

Organism: Homo sapiens
Source: Reactome R-HSA-9856872; GO: malate-aspartate shuttle (GO:0043490)

Part of: Respiratory electron transport

The malate-aspartate shuttle (MAS) is a redox process that supports oxidative pathways in the cytosol, and reductive potential in mitochondria. The mitochondrial succinate dehydrogenase (SDH) reaction provides reducing equivalents (electrons) for the respiratory electron transport, with the NADH needed to reduce malate coming from cytosolic processes. There is no NADH equilibrium between cytosol and mitochondria: cytosolic NADH/NAD+ ratio is 0.001, while in mitochondria, it is 0.1. The MAS creates this NADH gradient by reducing oxaloacetate (OA) to malate (MAL), catalyzed by cytosolic MDH1, and exchanging cytosolic MAL with mitochondrial 2-oxoglutarate (2OG, 2-KG), catalyzed by SLC25A11. At the same time, aspartate (L-Asp) gets exported and transaminated to glutamate (L-Glu), which subsequently gets coimported with a proton and transaminated back.
In summary, mitochondria take up one proton and one reducing equivalent. The proton import by SLC25A12/13 is irreversible, so the MAS always runs in one direction. Hence, the mitochondrial outward proton-motive force drives the MAS toward cytosolic NADH oxidation. Defects in any of the reactions of this pathway lead to cytosolic NAD+ scarcity, affecting glycolysis, L-Glu, and L-Ser biosynthesis, as well as L-Asp availability. Neurotransmission in the CNS specifically needs L-Asp and L-Glu, and mutations in proteins catalyzing MAS reactions are commonly associated with early infantile epileptic encephalopathy (reviewed in Borst, 2020; Broeks et al., 2021).
Evidence (PubMed): 33990986, 32916028

Steps in order, forming a cycle whose starting point here is arbitrary:

Step 1. SLC25A12,13 exchange L-Glu and L-Asp
Calcium-binding mitochondrial carrier proteins SLC25A12 (Aralar, AGC1) and SLC25A13 (Citrin, Aralar2, AGC2), located in the inner mitochondrial membrane, mediate the exchange of cytosolic aspartate and mitochondrial glutamate (Palmieri et al., 2001; González-Moreno et al., 2023). The exchange is physiologically irreversible because of the potential across the inner mitochondrial membrane (positive outside, negative inside). In the body, SLC25A12 is found mainly in the heart, skeletal muscle, and brain, while SCL25A13 is widely expressed but most abundant in the liver (del Arco et al., 2000; Palmieri et al., 2001). Mutations in SLC25A12 can cause a form of early-onset epileptic encephalopathy (DEE39, MIM:612949; Wibom et al., 2009; reviewed in Pardo et al., 2022). Defects in SLC25A13 are associated with type II citrullinemia, characterized by a liver-specific deficiency of the urea cycle enzyme argininosuccinate synthase (Kobayashi et al., 1999, Saheki et al., 2002; González-Moreno et al., 2023; reviewed in Hayasaka, 2021)
L-Glu [cytosol] + L-Asp [mitochondrial matrix] + H+ [cytosol] → L-Asp [cytosol] + L-Glu [mitochondrial matrix] + H+ [mitochondrial matrix]
Enzyme or catalyst: SLC25A12,13 [mitochondrial inner membrane], acidic amino acid transmembrane transporter activity
Where:
  L-Glu = L-glutamate(1-)
  L-Asp = L-aspartate(1-)
  SLC25A12,13 = any of SLC25A12:Ca2+, SLC25A13:Ca2+
  SLC25A12:Ca2+ = complex of SLC25A12, Ca2+
  SLC25A13:Ca2+ = complex of SLC25A13, Ca2+
Evidence (PubMed): 32740958, 11566871, 10642534, 36967723, 12602510, 10369257, 35008954, 19641205
Follows, from another pathway: NAALADases hydrolyse NAAG (in Aspartate and asparagine metabolism)
Followed by: step 5, step 2
Leads on, in another pathway, to: H(+) + L-cysteate => CO2 + taurine (in Aspartate and asparagine metabolism)

Step 2. PXLP-K259-GOT1 transaminates 2-OG and L-Asp
Cytosolic GOT1 (glutamate oxaloacetate transaminase 1, also known as aspartate aminotransferase 1) catalyzes the reversible reaction of aspartate (L-Asp) and 2-oxoglutarate (2OG, alpha-ketoglutarate) to form oxaloacetate (OA) and glutamate (L-Glu) (Doyle et al. 1990). Crystallographic data show the enzyme is a homodimer (Holt et al., 2018).
L-Asp + 2OG → L-Glu + OA
Takes place in: cytosol
Enzyme or catalyst: PXLP-K259-GOT1 dimer, L-aspartate:2-oxoglutarate transaminase activity (EC 2.6.1.1)
Where:
  2OG = 2-oxoglutarate(2-)
  OA = oxaloacetate(2-)
  PXLP-K259-GOT1 dimer = complex of 2 PXLP-K259-GOT1
  PXLP-K259-GOT1: with N6-pyridoxal phosphate-L-lysine at 259
Evidence (PubMed): 2241899, 30365304
Follows, from another pathway: ASPG hydrolyses L-Asn to L-Asp (in Aspartate and asparagine metabolism); ASPA deacetylates NAASP to acetate and L-aspartate (in Aspartate and asparagine metabolism); Exchange of cytosolic 2-oxoadipate for mitochondrial 2-oxoglutarate (in Lysine catabolism)
Followed by: step 4, step 1, step 3
Leads on, in another pathway, to: ME1 tetramer decarboxylates OA to PYR (in Pyruvate metabolism); PCK1 phosphorylates OA to yield PEP (in Gluconeogenesis)

Step 3. MDH1 reduces OA
Cytosolic MDH1 (malate dehydrogenase 1) catalyzes the reversible reaction of oxaloacetate (OA) and NADH + H+ to form malate (MAL) and NAD+ (Friedrich et al. 1988; Lo et al. 2005). This reaction provides the malate-aspartate shuttle with reducing equivalents that are transported in the form of MAL into the mitochondrion, and are available there as NADH from the reverse reaction catalyzed by MDH2. Sources of cytosolic NADH are glycolysis, serine biosynthesis, and peroxisomal fatty acid oxidation (reviewed by Borst, 2020). The dimeric structure of the human dehydrogenase is inferred from human and pig crystallographic data (McCue & Finzel, 2021; Birktoft et al. 1989). Mutations in MDH1 can cause a form of early-onset epileptic encephalopathy (DEE88, MIM:618959; Broeks et al., 2019).
OA + NADH + H+ → MAL + NAD
Takes place in: cytosol
Enzyme or catalyst: MDH1 dimer, L-malate dehydrogenase (NAD+) activity (active unit: MDH1) (EC 1.1.1.37)
Where:
  MAL = (S)-malate(2-)
  MDH1 dimer = complex of 2 MDH1
Evidence (PubMed): 31538237, 32916028, 2775751, 3052244, 22971926, 15565635, 35036692
Follows, from another pathway: GADPH tetramer dehydrogenates GA3P (in Glycolysis); HSD17B4 dehydrogenates 3-hydroxyhexacosanoyl-CoA (in Beta-oxidation of very long chain fatty acids); EHHADH dehydrogenates 3-hydroxyhexacosanoyl-CoA (in Beta-oxidation of very long chain fatty acids); PHGDH tetramer dehydrogenates 3PG (in Serine metabolism)
Followed by: step 6

Step 4. SLC25A18,22 import L-Glu, H+
Mitochondrial glutamate carriers 1 and 2 (SLC25A22, GC1, and SLC25A18, GC2) belong to the mitochondrial carrier family of transport proteins that shuttle substrates, metabolites, and cofactors through the mitochondrial membrane, connecting the cytosol to the mitochondrial matrix. Glutamate (Glu) can be co-transported with H+ via SLC25A18 and SLC25A22, located on the inner mitochondrial membrane (Fiermonte et al., 2002). Defects in SLC25A22 can cause early infantile epileptic encephalopathy 3 (EIEE3; MIM:609304), a severe neonatal epilepsy characterized by very early onset, erratic and fragmentary myoclonus. With no treatment available, children with EIEE3 die within 1 or 2 years of birth or survive in a vegetative state (Molinari et al., 2005; reviewed in Spoto et al., 2021).
L-Glu [cytosol] + H+ [cytosol] → L-Glu [mitochondrial matrix] + H+ [mitochondrial matrix]
Enzyme or catalyst: SLC25A18,A22 [mitochondrial inner membrane], amino acid:proton symporter activity
Where:
  SLC25A18,A22 = any of SLC25A18, SLC25A22
Evidence (PubMed): 11897791, 15592994, 34679360
Followed by: step 5

Step 5. GOT2 transaminates OA and L-Glu
Mitochondrial GOT2 (glutamate oxaloacetate transaminase 2, also known as aspartate aminotransferase, mitochondrial) catalyzes the reversible transamination of oxaloacetate (OA) and glutamate (L-Glu) to form aspartate (L-Asp) and 2-oxoglutarate (2-OG, alpha-ketoglutarate) (Martini et al. 1985). The active form of the enzyme is a homodimer of GOT2 monomers each conjugated with pyridoxal phosphate on lysine residue 279 (Jiang et al., 2016). Mutations in MDH1 can cause a form of early-onset epileptic encephalopathy (DEE82, MIM:618721; van Karnebeek et al. 2019).
OA + L-Glu → L-Asp + 2OG
Takes place in: mitochondrial matrix
Enzyme or catalyst: GOT2 dimer, L-aspartate:2-oxoglutarate transaminase activity (EC 2.6.1.1)
Where:
  GOT2 dimer = complex of 2 PXLP-K279-GOT2
  PXLP-K279-GOT2: with N6-pyridoxal phosphate-L-lysine at 279
Evidence (PubMed): 26902786, 4052435, 31422819
Follows, from another pathway: glutamine + H2O => glutamate + NH4+ (GLS) (in Glutamate Neurotransmitter Release Cycle); PC carboxylates PYR to OA (in Gluconeogenesis)
Followed by: step 6, step 1
Leads on, in another pathway, to: Exchange of cytosolic 2-oxoadipate for mitochondrial 2-oxoglutarate (in Lysine catabolism)

Step 6. SLC25A11 exchanges 2-OG and MAL
The SLC25A11 transport protein in the inner mitochondrial membrane mediates the reversible exchange of mitochondrial alpha-ketoglutarate (2OG, 2-oxoglutarate) and cytosolic malate (MAL) (Booty et al., 2015; Kabe et al. 2006). Kinetic details were also inferred from studies of rat mitochondria under conditions in which only the one transport protein appears to be active (Sluse et al. 1973). The dimeric state of the transport protein is inferred from studies of its bovine homologue (Bisaccia et al. 1996). Mutations in SLC25A11 can cause adult-onset development of paragangliomas (PGL6, MIM:618464; Buffet et al., 2018).
2OG [mitochondrial matrix] + MAL [cytosol] → MAL [mitochondrial matrix] + 2OG [cytosol]
Enzyme or catalyst: SLC25A11 homodimer [mitochondrial inner membrane], oxoglutarate:malate antiporter activity
Where:
  SLC25A11 homodimer = complex of 2 SLC25A11
Evidence (PubMed): 8597574, 4687397, 29431636, 16920706, 25637873
Followed by: step 7, step 2

Step 7. MDH2 dimer dehydrogenates MAL
Mitochondrial malate dehydrogenase (MDH2) dimer catalyzes the reversible reaction of malate and NAD+ to form oxaloacetate (OA) and NADH + H+ (Luo et al. 2006; Eo et al., 2022). This reaction is highly endergonic but is pulled in the direction annotated here when the TCA cycle is operating. The active enzyme is a palmitoylated homodimer (Sanchez et al. 1998; Pei et al., 2022). Mutations in MDH2 can cause infantile epileptic encephalopathy (DEE51, MIM:617339; see Priestley et al., 2022).
MAL + NAD → NADH + OA + H+
Takes place in: mitochondrial matrix
Enzyme or catalyst: MDH2 dimer, L-malate dehydrogenase (NAD+) activity (active unit: MDH2 {palmitoylated-L-cysteine at 138}) (EC 1.1.1.37)
Where:
  MDH2 dimer = complex of 2 MDH2 {palmitoylated-L-cysteine at 138}
Evidence (PubMed): 36420423, 35366151, 16740313, 36139014, 9792106
Follows, from another pathway: fumarate + H2O => (S)-malate (in Citric acid cycle (TCA cycle))
Followed by: step 5
Leads on, in another pathway, to: FAHD1 dimer hydrolyses OA to PYR (in Pyruvate metabolism); NADH enters the respiratory chain at Complex I (in Respiratory electron transport); OGDH dimer decarboxylates 2-OG (in Succinyl-CoA Biosynthesis); CS acetylates OA to citrate (in Citric acid cycle (TCA cycle))

Members (9): GOT1, GOT2, MDH1, MDH2, SLC25A11, SLC25A12, SLC25A13, SLC25A18, SLC25A22